Reaction: 2-oxoglutarate (MNXM1368744) [side 1] = 2-oxoglutarate (MNXM1368744) [side 2]
Mass and charge balanced. Transport between compartments.

The same reaction in each source database:
- BiGG: 2-Oxoglutarate [cytosol] = 2-Oxoglutarate [extracellular]
- BiGG: 2-Oxoglutarate [chloroplast] = 2-Oxoglutarate [cytosol]
- BiGG: 2-Oxoglutarate [periplasm] = 2-Oxoglutarate [extracellular]
- BiGG: 2-Oxoglutarate [mitochondrion] = 2-Oxoglutarate [cytosol]
- BiGG: 2-Oxoglutarate [peroxisome] = 2-Oxoglutarate [cytosol]
- BiGG: 2-Oxoglutarate [model boundary] = 2-Oxoglutarate [extracellular]
- BiGG: 2-Oxoglutarate [model boundary] = 2-Oxoglutarate [cytosol]
- Rhea: 2-oxoglutarate(in) = 2-oxoglutarate(out)
- SABIO-RK: 2-Oxoglutarate [inside] <=> 2-Oxoglutarate [outside]
- ModelSEED: 2-Oxoglutarate [inside] = 2-Oxoglutarate [outside]
- ModelSEED: 2-Oxoglutarate [outside] = 2-Oxoglutarate [inside]
- VMH: 2-Oxoglutarate [extracellular] => 2-Oxoglutarate [cytosol]
- VMH: 2-Oxoglutarate [extracellular] => 2-Oxoglutarate [periplasm]
- VMH: 2-Oxoglutarate [cytosol] => 2-Oxoglutarate [peroxisome]

Names: Alpha-ketoglutarate transport(cytosol/apicoplast); Alpha-ketoglutarate transport via diffusion (extracellular to periplasm); Alpha-ketoglutarate transport(cytosol/mitochondria); AKG transporter peroxisome; 2-Oxoglutarate exchange; Sink akg(c); alpha-ketoglutarate transport via diffusion (extracellular to periplasm); AKG transporter; AKGtex; DICARBOXYLATE TRANSPORT; EX_akg_e; TRANS-RXNBWI-115377.ce; alpha-ketoglutarate transport via diffusion; transport of 2-oxoglutarate (passive); AKG transporter, peroxisome; AKGtp; AKGEquiv; R_TCP18; TR_met22_c_g

Source identifiers: BiGG AKGt, BiGG AKGtc, BiGG AKGtex, BiGG AKGtm, BiGG AKGtp, BiGG EX_akg_e, BiGG SK_akg_c, Rhea 76231, SABIO-RK 13794, ModelSEED rxn08096, ModelSEED rxn10923, ModelSEED rxn13220, ModelSEED rxn30603, ModelSEED rxn31174, ModelSEED rxn33711, VMH AKGte, VMH AKGtex, VMH AKGtp
MetaNetX MNXR95663
